L-arginine biosynthesis in Aspergillus oryzae (strain ATCC 42149 / RIB 40) (Yellow koji mold)

Class: Amino-acid biosynthesis

Sub-pathway: L-ornithine and N-acetyl-L-glutamate from L-glutamate and N(2)-acetyl-L-ornithine (cyclic)
Step 1 of 1: Arginine biosynthesis bifunctional protein ArgJ, mitochondrial, gene AO090701000729, UniProt Q2U7R8, EC 2.3.1.35, 2.3.1.1
  N(2)-acetyl-L-ornithine + L-glutamate = N-acetyl-L-glutamate + L-ornithine [RHEA:15349]
  L-glutamate + acetyl-CoA = N-acetyl-L-glutamate + CoA + H(+) [RHEA:24292]
  Location: Mitochondrion matrix
  Function: Catalyzes two activities which are involved in the cyclic version of arginine biosynthesis: the synthesis of acetylglutamate from glutamate and acetyl-CoA, and of ornithine by transacetylation between acetylornithine and glutamate.
  Evidence for the pathway: by sequence model

Sub-pathway: N(2)-acetyl-L-ornithine from L-glutamate
Step 1 of 4: Arginine biosynthesis bifunctional protein ArgJ, mitochondrial, gene AO090701000729, UniProt Q2U7R8, EC 2.3.1.35, 2.3.1.1
  N(2)-acetyl-L-ornithine + L-glutamate = N-acetyl-L-glutamate + L-ornithine [RHEA:15349]
  L-glutamate + acetyl-CoA = N-acetyl-L-glutamate + CoA + H(+) [RHEA:24292]
  Location: Mitochondrion matrix
  Evidence for the pathway: by sequence model
Step 1 of 4: Amino-acid acetyltransferase, mitochondrial, gene arg2, UniProt Q2UES9, EC 2.3.1.1
  L-glutamate + acetyl-CoA = N-acetyl-L-glutamate + CoA + H(+) [RHEA:24292]
  Location: Mitochondrion

Sub-pathway: carbamoyl phosphate from bicarbonate
Step 1 of 1: Carbamoyl phosphate synthase arginine-specific small chain, gene cpa1, UniProt Q2U913, EC 6.3.5.5
  hydrogencarbonate + L-glutamine + 2 ATP + H2O = carbamoyl phosphate + L-glutamate + 2 ADP + phosphate + 2 H(+) [RHEA:18633]
  L-glutamine + H2O = L-glutamate + NH4(+) [RHEA:15889]
  Location: Mitochondrion matrix
  Function: Small subunit of the arginine-specific carbamoyl phosphate synthase (CPSase). CPSase catalyzes the formation of carbamoyl phosphate from the ammonia moiety of glutamine, carbonate, and phosphate donated by ATP, the first step of the arginine biosynthetic pathway. The small subunit (glutamine amidotransferase) binds and cleaves glutamine to supply the large subunit with the substrate ammonia.
  Evidence for the pathway: by similarity
